Organism: Homo sapiens

Regulation collected from pathway and interaction resources:
E2F4 (Transcription factor E2F4) regulates transcription of [this gene product] [HTRIdb; PMID 17531812]
TP53 (Cellular tumor antigen p53) induces transcription of [this gene product] [ARACNe-GTEx, HTRI, HTRIdb, DoRothEA confidence D; PMID 16980608]
Binding partners, no direction known: MTNR1A [HINT, HPRD, IntAct, SPIKE; PMID 17215244, 26514267, 28298427, 17145710]

Intercellular roles and location: intracellular, transmembrane

Target: TMEM33
Identifier: P57088
Protein name: Transmembrane protein 33